Fructose in renal cell carcinoma progression
Role of fructose in renal cell carcinoma progression. Jixuan Miao, et al. Discov Oncol. 2025 Dec;16(NA). PMC12102030, S1

Glut5-dependent fructose metabolism activates RCC cell progression through the cAMP/PKA pathway

Automatic matches of the figure's words to Homo sapiens gene names (unchecked): CAMP
